Relations of Homo sapiens GIHCG in Comparative Toxicogenomics Database, through Pathway Commons
This database curates links between chemicals and genes. Its gene-to-gene pairs are inferred by rule, often only because both genes are linked to the same chemical, so the cited papers may not show a direct effect.

GIHCG has its state changed by AQP7 [PMID 11972053, 32406909]; AQP9 [PMID 11972053, 19341753, 32406909]; AS3MT [PMID 28537708, 32406909]; CTSL [PMID 23968587, 32406909]; GSTO1 [PMID 16930657, 32406909]; PNP [PMID 12928150, 19248796, 32406909]; SLCO1B1 [PMID 16479312, 32406909].
GIHCG is affected by N,N-diethyl-m-toluamide [PMID 28991164]; S-(1,2-dichlorovinyl)-L-cysteine [PMID 35811015]; arsenite(3-) [PMID 32406909]; diuron [PMID 35967413]; fipronil [PMID 28991164]; sodium arsenite [PMID 34032870].
GIHCG is in a complex with G3BP1.